Pathway figure: Scheme of the photoperiodic control of nymphal development in the cricket Modicogryllus siamensis
Paper: Photoperiod and temperature separately regulate nymphal development through JH and insulin/TOR signaling pathways in an insect. Taiki Miki, et al. Proc Natl Acad Sci U S A. 2020 Mar 10;117(10):5525-5531. PMC7071924, F5

Caption: A scheme of the photoperiodic control of nymphal development in the cricket Modicogryllus siamensis. NSC; neurosecretory cells. Dark red and blue lines indicate long-day (LD) and short-day (SD) pathways, respectively. LDs stimulate Ms’myo expression during the fifth to seventh instar stage, which suppresses Ms’jhamt expression and reduces JH synthesis, leading to adult emergence. SDs suppress Ms’myo expression and stimulate Ms’jhamt expression during the same stage, which increases JH production, resulting in nymphal molts, hence leading to slow nymphal development. Temperature regulates the growth rate through the insulin/TOR signaling pathway to accelerate or slow down at higher or lower temperatures, respectively. Slow development for overwintering is most likely maintained by short photoperiods and cold temperatures during autumn to winter. For further explanations, see text.
